Reaction: H2O + Monocarboxylic acid amide <-> NH3 + Carboxylate (SABIO-RK)
Pathways: Cyanoamino acid metabolism
KEGG Reaction: R03909